MNXR194793: molybdenum cofactor cytidylyltransferase

Reaction: N-MocA-C-MobA (MNXM1137203) + TorD (MNXM1137205) = Enzyme-ligand complex (MNXM162296)
Not balanced or not checked.
Compounds:
- N-MocA-C-MobA (MNXM1137203; sabiorkM:31443)
- TorD (MNXM1137205; sabiorkM:31445)
- Enzyme-ligand complex (MNXM162296; sabiorkM:29030)
EC numbers: 2.7.7.76 (molybdenum cofactor cytidylyltransferase)

The same reaction in each source database:
- SABIO-RK 15333: N-MocA-C-MobA + TorD = Enzyme-ligand complex
